Organism: Homo sapiens
Specific function: Key regulator of transforming growth factor beta (TGFB1, TGFB2 and TGFB3) that controls TGF-beta activation by maintaining it in a latent state during storage in extracellular space. Associates specifically via disulfide bonds with the Latency-associated peptide (LAP), which is the regulatory chain of TGF-beta, and regulates integrin-dependent activation of TGF-beta.
Domains: EGF_CA (PF07645), TB (PF00683), hEGF (PF12661)

## Associated metabolites
TGF-beta

## Gene Ontology
Biological process: regulation of cell growth; multicellular organismal development; protein folding; elastic fiber assembly; transforming growth factor beta receptor signaling pathway; regulation of cell differentiation; regulation of transforming growth factor beta receptor signaling pathway; growth hormone secretion; regulation of proteolysis
Cellular component: extracellular space; extracellular region; extracellular matrix; collagen-containing extracellular matrix; microfibril
Molecular function: calcium ion binding; glycosaminoglycan binding; transforming growth factor beta binding; integrin binding; transforming growth factor beta-activated receptor activity

## References
PMID 14702039, PMID 15057824, PMID 24275569, PMID 27339457, PMID 16157329, PMID 9271198, PMID 9660815, PMID 19836010, PMID 25641372

Protein: Latent-transforming growth factor beta-binding protein 4 (gene LTBP4, UniProt Q8N2S1, HMDBP14554); also called LTBP-4